Adenosylcobalamin biosynthesis in Halorhodospira halophila (strain DSM 244 / SL1) (Ectothiorhodospira halophila (strain DSM 244 / SL1))

Class: Cofactor biosynthesis

Member: Cobyric acid synthase, gene cobQ (Hhal_1907), UniProt A1WYA9
  Function: Catalyzes amidations at positions B, D, E, and G on adenosylcobyrinic A,C-diamide. NH(2) groups are provided by glutamine, and one molecule of ATP is hydrogenolyzed for each amidation.
  Evidence for the pathway: by sequence model

Sub-pathway: precorrin-2 from uroporphyrinogen III
Step 1 of 1: Siroheme synthase 1, gene cysG1 (Hhal_1343), UniProt A1WWP8, EC 2.1.1.107, 1.3.1.76, 4.99.1.4
  uroporphyrinogen III + 2 S-adenosyl-L-methionine = precorrin-2 + 2 S-adenosyl-L-homocysteine + H(+) [RHEA:32459]
  precorrin-2 + NAD(+) = sirohydrochlorin + NADH + 2 H(+) [RHEA:15613]
  siroheme + 2 H(+) = sirohydrochlorin + Fe(2+) [RHEA:24360]
  Evidence for the pathway: by sequence model
Step 1 of 1: Siroheme synthase 2, gene cysG2 (Hhal_1933), UniProt A1WYD5, EC 2.1.1.107, 1.3.1.76, 4.99.1.4
  uroporphyrinogen III + 2 S-adenosyl-L-methionine = precorrin-2 + 2 S-adenosyl-L-homocysteine + H(+) [RHEA:32459]
  precorrin-2 + NAD(+) = sirohydrochlorin + NADH + 2 H(+) [RHEA:15613]
  siroheme + 2 H(+) = sirohydrochlorin + Fe(2+) [RHEA:24360]
  Function: Multifunctional enzyme that catalyzes the SAM-dependent methylations of uroporphyrinogen III at position C-2 and C-7 to form precorrin-2 via precorrin-1. Then it catalyzes the NAD-dependent ring dehydrogenation of precorrin-2 to yield sirohydrochlorin. Finally, it catalyzes the ferrochelation of sirohydrochlorin to yield siroheme.
  Evidence for the pathway: by sequence model

Sub-pathway: sirohydrochlorin from precorrin-2
Step 1 of 1: Siroheme synthase 1, gene cysG1 (Hhal_1343), UniProt A1WWP8, EC 2.1.1.107, 1.3.1.76, 4.99.1.4
  uroporphyrinogen III + 2 S-adenosyl-L-methionine = precorrin-2 + 2 S-adenosyl-L-homocysteine + H(+) [RHEA:32459]
  precorrin-2 + NAD(+) = sirohydrochlorin + NADH + 2 H(+) [RHEA:15613]
  siroheme + 2 H(+) = sirohydrochlorin + Fe(2+) [RHEA:24360]
  Function: Multifunctional enzyme that catalyzes the SAM-dependent methylations of uroporphyrinogen III at position C-2 and C-7 to form precorrin-2 via precorrin-1. Then it catalyzes the NAD-dependent ring dehydrogenation of precorrin-2 to yield sirohydrochlorin. Finally, it catalyzes the ferrochelation of sirohydrochlorin to yield siroheme.
  Evidence for the pathway: by sequence model
Step 1 of 1: Siroheme synthase 2, gene cysG2 (Hhal_1933), UniProt A1WYD5, EC 2.1.1.107, 1.3.1.76, 4.99.1.4
  uroporphyrinogen III + 2 S-adenosyl-L-methionine = precorrin-2 + 2 S-adenosyl-L-homocysteine + H(+) [RHEA:32459]
  precorrin-2 + NAD(+) = sirohydrochlorin + NADH + 2 H(+) [RHEA:15613]
  siroheme + 2 H(+) = sirohydrochlorin + Fe(2+) [RHEA:24360]
  Evidence for the pathway: by sequence model

Sub-pathway: cob(II)yrinate a,c-diamide from sirohydrochlorin (anaerobic route)
Step 6 of 10: Cobalt-precorrin-5B C(1)-methyltransferase, gene cbiD (Hhal_1929), UniProt A1WYD1, EC 2.1.1.195
  Co-precorrin-5B + S-adenosyl-L-methionine = Co-precorrin-6A + S-adenosyl-L-homocysteine [RHEA:26285]
  Function: Catalyzes the methylation of C-1 in cobalt-precorrin-5B to form cobalt-precorrin-6A.
  Evidence for the pathway: by sequence model
